Pathway figure: Model for GST-14 in mitochondrial dysfunction
Paper: Glutathione S-transferase mediates an ageing response to mitochondrial dysfunction. Beverley M. Dancy, et al. Mech Ageing Dev. ;153:14-21. PMC5178136, F4
Candidate Homo sapiens genes, from OCR of the figure and alias matching: SOD2, SOD3, ELANE, SOD1, CD200

Caption: Model for GST-14 in mitochondrial dysfunction. The pathway induced in gas-1 is colored purple, the pathway hypothesized to be triggered in gas-1;gst-14(RNAi) is colored turquoise, and these involve the ROS cascade, colored red. In grey are drawings of the cell perimeter, the nucleus, and the mitochondrion, to put the events depicted into the cellular context. A more detailed model can be found in . Abbreviations: HNE, hydroxyl nonenal; MRC, mitochondrial respiratory chain; OCR, oxygen consumption rate; SOD, superoxide dismutase. For interpretation of the references to color in this figure legend, the reader is referred to the web version of this article.
